isoborneol
Danio rerio, Comparative Toxicogenomics Database, MeSH C022871

Isoborneol results in decreased expression of mRNA:
- atp1a2a, atp1a3b, atp1b2b, cacna1ab, cacna1da (PMID 36062847)

Effects on cell and tissue processes:
- isoborneol affects hatching, in Embryo, Nonmammalian (PMID 36062847)
- isoborneol affects pericardium development, in Embryo, Nonmammalian, Pericardium (PMID 36062847)
- isoborneol results in decreased P-type sodium:potassium-exchanging transporter activity, in Embryo, Nonmammalian (PMID 36062847)
- isoborneol affects regulation of heart rate, in Embryo, Nonmammalian (PMID 36062847)
